Data on one enzyme class from the literature (BRENDA) (part 2 of 21)
Reaction: colominic acid + H2O = sialic acid + lactose

Enzyme: EC 3.2.1.18: exo-alpha-sialidase.
Protein:
- further papers [Engibarov 2015, Sakarya 2014, Kim 2014, Zeuner 2014, Bigi 2013, Fujisaki 2013, Bueren-Calabuig 2014, Halbherr 2015, Khedri 2012, Nishikawa 2012, Yang 2014, Gerlach 2012, Sultana 2014, Onsirisakul 2014, Hunter 2018, Gattu 2017, Tu 2018, Lee 2017, Paolini 2017, McCombs 2016, Ashida 2018, Hata 2015, Huang 2015, Minami 2018]
- 1918 H1N1 influenzy virus, 18NA; unidentified influenza virus [Zhu 2008]
- 3 isozymes Neu-1, Neu-2, and Neu-3; Homo sapiens, Mus musculus [Wang 2004]
- A (H3N2); unidentified influenza virus, unidentified influenza virus A (H3N2) [Cabezas 1980]
- A/California/04/2009; influenza A virus H1N1, influenza A virus H1N1 pdm09 [Lloren 2019]
- A/Viet Nam/DT-036/2005 type H5N1; unidentified influenza virus [Yongkiettrakul 2009]
- Agai strain; Trypanosoma vivax Agai [Buratai 2006]
- Agai strain; Agari strain; Trypanosoma vivax [Buratai 2006]
- Agari strain; Trypanosoma vivax Agari [Buratai 2006]
- DSM 43798; Actinomyces viscosus [Teufel 1989, Schauer 1984a]
- H1N1; influenza A virus [Mercader 2010, Cui 2010]
- H1N1, strain A/Brisbane/59/2007-like; Influenza A virus (A/Brisbane/59/2007(H1N1)) [Baz 2010]
- H3N2, strain X-31, reassorting of influenza A/Victoria/3/75 and influenza A/PR/8/34, from inoculated chicken egg allantoic fluid; influenza A virus [de Barros 2003]
- H5; unidentified influenza virus H5 [Jahangir 2010]
- H5; H7; unidentified influenza virus [Jahangir 2010]
- H5N1; unidentified influenza virus, unidentified influenza virus H5N1 [Gong 2009]
- H5N1 avian influenza virus; unidentified influenza virus [Malaisree 2008]
- H7; unidentified influenza virus H7 [Jahangir 2010]
- Jakari strain; Clostridium chauvoei, Clostridium chauvoei Jakari [Useh 2006]
- K1-dep phage virion: K1-dep phages require the K1 capsule for infection; Siphoviridae [Bull 2010]
- La Piedad Michoacan Mexico; Porcine orthorubulavirus [Cuevas-Romero 2016]
- Mu 15; Pseudomonas aeruginosa, Pseudomonas aeruginosa Mu 15 [Leprat 1980]
- N1; influenza A virus, influenza A virus N1 [DUrsi 2009]
- NC08596; Clostridium chauvoei, Clostridium chauvoei NC08596 [Heuermann 1991]
- NDV; Avian orthoavulavirus 1, Avian orthoavulavirus 1 Anhinga/US(FL)/44083/93 [Estevez 2011]
- PIV5; Mammalian orthorubulavirus 5 [Tsurudome 2011]
- SBT3182; Bacteroides fragilis, Bacteroides fragilis SBT3182 [Tanaka 1992]
- UF 245 group A; Streptococcus sp. [Davis 1979]
- acute ill patients with and without sepsis; Homo sapiens [Piagnerelli 2009]
- alpha-sialidase, influenza A/Tokyo/3/67; influenza A virus [Chou 2000]
- avain virus type H5N1; influenza A virus [Garcia-Sosa 2008]
- avian influenzy virus; influenza A virus [Raab 2011]
- brain; Bos taurus [Ray 1977, Preti 1974, Gatt 1969, Hata 1998]
- diverse strains, overview; influenza A virus [Li 2011b]
- gene neu-1; Homo sapiens [Lukong 2001]
- groups A and B; Streptococcus sp. [Abrashev 2000]
- i.e. Erysipelothrix insidosa; Erysipelothrix rhusiopathiae [Abrashev 2000]
- i.e. hPIV-1; Human respirovirus 1 [Wang 2001]
- isoform Neu3; Homo sapiens [Shiozaki 2009]
- isolated from blood of infected camels, STIB 731-AA, IL 1392; Trypanosoma evansi [Nok 2003b]
- isolated from fertilised hen eggs, Vero and Madin darby canine kidney cells; influenza A virus, influenza B virus [Katinger 2004b]
- isozyme NEU2; Homo sapiens [Li 2011a]
- isozyme NEU3; Homo sapiens [Sandbhor 2011]
- non-pathogenic strains; Arthrobacter sp. [Abrashev 2000]
- oyster; Crassostrea virginica [Inoue 2001]
- sialidase isoenzyme NA1; sialidase isoenzyme NA2; Glutamicibacter nicotianae [Abrashev 2005]
- spleen; Bos taurus [Schengrund 1979]
- starfish; Asterias rubens, Patiria pectinifera [Schauer 1989, Iriyama 2000]
- strains L, M1, M2, and M1057; Paenarthrobacter ureafaciens [Abrashev 2000]
- subtype N1; influenza A virus [von Grafenstein 2015]
- testis; Bos taurus [Verheijen 1982]
- toad; Rhinella arenarum [De Martinez 1973]
- trans-sialidase; Trypanosoma cruzi [Amaya 2004]
- typ III group B; Streptococcus sp. [Milligan 1980]
- type A; Clostridium perfringens, Clostridium perfringens type A [Chiarezza 2009]
- type D; Clostridium perfringens, Clostridium perfringens CN3718 [Li 2014]
- type H1N1; influenza A virus A/PR/8/34 [Liu 2008]
- type H2N2; influenza A virus, influenza A virus A/tokyo/3/67 [Yano 2008]
- type H3N2; influenza A virus, influenza A virus A/Jinan/15/90 [Zhang 2008, Liu 2008, Abed 2009]
- type H3N2; type H1N1; influenza A virus [Liu 2008]
- type H5N1; influenza A virus, unidentified influenza virus, unidentified influenza virus H5N1 [Mitrasinovic 2009, Cheng 2008, Collins 2008, Pavlova 2009]
- type N2, several strains; influenza A virus [Johansson 2003]
- types 1 to 3; Human respirovirus 3 [Alymova 2008]
- A0A024FS29, A0A024FSF5, neu3a (I3JCG9) (A0A024FS29: isoform Neu3d; Nile tilapia; A0A024FSF5: isoform Neu3e; Nile tilapia; neu3a (I3JCG9): isoform Neu3a; Nile tilapia); Oreochromis niloticus [Chigwechokha 2014]
- A2THD4; Avian orthoavulavirus 1 Mukteswar [Hu 2010]
- A2THD4, A7L4X3, A7UC53, A7UC55, A7UC57, A7UC61, A7UC62, A7UC63, A7UC64, A7UC67, A7UC69, A7UC70, HN (Q83758), HN (Q914X2), Q9W8Z8 (A7UC57: strains JS-04/05 and JS-05/05; A7UC64: strains GX-01/05, GX-02/05, and GX-03/05); Avian orthoavulavirus 1 [Hu 2010]
- A5Z227 (avian A/turkey/Turkey/01/2005); influenza A virus H5N1 [Prevato 2015]
- A7L4X3; Avian orthoavulavirus 1 JS-01/05 [Hu 2010]
- A7UC53; Avian orthoavulavirus 1 JS-02/05 [Hu 2010]
- A7UC55; Avian orthoavulavirus 1 JS-03/05 [Hu 2010]
- A7UC61; Avian orthoavulavirus 1 JS-07/05 [Hu 2010]
- A7UC62; Avian orthoavulavirus 1 JS-08/05 [Hu 2010]
- A7UC63; Avian orthoavulavirus 1 JS-09/05 [Hu 2010]
- A7UC67; Avian orthoavulavirus 1 GX-04/05 [Hu 2010]
- A7UC69; Avian orthoavulavirus 1 JS-06/05 [Hu 2010]
- A7UC70; Avian orthoavulavirus 1 JS-10/05 [Hu 2010]
- AFUA_4G13800 (Q4WQS0); Aspergillus fumigatus, Aspergillus fumigatus Af293 [Yeung 2013]
- BT_0455 (Q8AAK9); Bacteroides thetaiotaomicron, Bacteroides thetaiotaomicron VPI-5482 [Park 2013]
- HN (Q83758); Avian orthoavulavirus 1 V4 [Hu 2010]
- HN (Q914X2); Avian orthoavulavirus 1 Herts/33, Avian orthoavulavirus 1 ZJ-01/00 [Hu 2010]
- HN (Q9Q2W5) (Clone 30 strain); Avian orthoavulavirus 1, Avian orthoavulavirus 1 Kansas [Ferreira 2004]
- L0N7M7 (medaka); Oryzias latipes [Shiozaki 2014]
- M1VAT9 (A/duck/Hunan/795/2002); influenza A virus H1N1 [Du 2018]
- NA (A9YLL2), NA (C3W5S3); influenza A virus [Baek 2015]
- NA (C3W6G3) (A/California/07/2009); influenza A virus H1N1 [Pokorna 2018]
- NA (C7FH46) (swine A/California/07/2009); influenza A virus H1N1 [Prevato 2015]
- NA (P06820) (H1N1); influenza A virus [Sung 2010]
- NA (P27907) (strains B/Memphis/20/96, B/Memphis/20-152K/96, B/Hong Kong/45/2005, and B/Hong Kong/36/2005); influenza B virus [Mochalova 2010]
- NA (Q07599) (H1N1); influenza A virus [Hurt 2009]
- NA (Q6DPL2); influenza A virus [Naumov 2013]
- NA (Q7TG96); influenza A virus, influenza A virus newCaledonia/20/99(H1N1) [Yang 2011]
- NA (Q80A54), NA (Q80A58) (NA (Q80A54): from Vero cells, strain B/Switzerland/4291/97; NA (Q80A58): from Vero cells, strain B/Hong Kong/548/2000); influenza B virus [Katinger 2004a]
- NA (Q9IGQ6); influenza A virus, influenza A virus A/South Carolina/1/1918 H1N1 [Wu 2009]
- NA (R4JGE3) (influenza A virus); H7N9 subtype A/Anhui/1/2013 [Wu 2013]
- NA (R4JGE3), NA (R4RZI6) (NA (R4JGE3): influenza A virus; NA (R4RZI6): influenza A virus); H7N9 subtype [Wu 2013]
- NA (R4RZI6) (influenza A virus); H7N9 subtype A/Shanghai/1/2013 [Wu 2013]
- nanA (P62575); Streptococcus pneumoniae [Xu 2008]
- nanB (Q54727); Streptococcus pneumoniae [Burnaugh 2008]
- nanH (C6JSW6); Corynebacterium diphtheriae, Corynebacterium diphtheriae KCTC3075 [Kim 2010]
- nanH (P0C6E9); Vibrio cholerae [Connaris 2009, Khedri 2012]
- nanH (P10481); Clostridium perfringens [Frank 2008, Khedri 2012]
- nanH (P29768); Salmonella enterica subsp. enterica serovar Typhimurium [Khedri 2012]
- nanH (Q59310); Clostridium perfringens [Newstead 2008]
- nanH (Q59310) (commercial product); Clostridium perfringens [Ryu 2009]
- nanH (Q9EZV6), nanB (Q9EZV7) (nanH (Q9EZV6): gene nanH, from fowl cholera isolates, quantitiative relation of the 2 sialidase ativities, encoded by genes nanB and nanH, in different isolates, overview; nanB (Q9EZV7): gene nanB, from fowl cholera isolates, quantitiative relation of the 2 sialidase ativities, encoded by genes nanB and nanH, in different isolates, overview); Pasteurella multocida [Mizan 2000]
- nedA (Q02834); Micromonospora viridifaciens [Watson 2006, Cheng 2014]
- Neu1 (O35657); Mus musculus [Seyrantepe 2010]
- Neu1 (O35657) (isoform Neu1); Mus musculus [Yogalingam 2008]

References:
[Teufel 1989] Teufel, M.; Roggentin, P.; Schauer, R. Properties of sialidase isolated from Actinomyces viscosus DSM 43798 (1989), Biol. Chem. Hoppe-Seyler, 370, 435-443.
[Schauer 1989] Schauer, R.; Wember, M. Isolation and characterization of a sialidase from the starfish Asterias rubens (1989), Biol. Chem. Hoppe-Seyler, 370, 183-190.
[Schauer 1984a] Schauer, R.; N๖hle, U. Sialidase (neuraminidase) (1984), Methods Enzym. Anal. , 3rd Ed. (Bergmeyer, H. U. , ed. ), 4, 195-208.
[Verheijen 1982] Verheijen, F.; Brossmer, R.; Galjaard, H. Purification of acid beta-galactosidase and acid neuraminidase from bovine testis: evidence for an enzyme complex (1982), Biochem. Biophys. Res. Commun., 108, 868-875.
[Leprat 1980] Leprat, R.; Michel-Briand, Y. Extracellular neuraminidase production by a strain of Pseudomonas aeruginosa isolated from cystic fibrosis (1980), Ann. Microbiol., 131, 209-222.
[Cabezas 1980] Cabezas, J.A.; Calvo, P.; Eid, P.; Martin, J.; Perez, N.; Reglero, A.; Hannoun, C. Neuraminidase fro influenza virus A (H3N2) (1980), Biochim. Biophys. Acta, 616, 228-238.
[Milligan 1980] Milligan, T.W.; Mattingly, S.J.; Straus, D.C. Purification and partial characterization of neuraminidase from typ III group B Streptococci (1980), J. Bacteriol., 144, 164-172.
[Schengrund 1979] Schengrund, C.L.; Repman, M.A.; Nelson, J.T. Distribution in spleen subcellular organelles of sialidase active towards natural sialoglycolipid and sialoglycoprotein substrates (1979), Biochim. Biophys. Acta, 568, 377-385.
[Davis 1979] Davis, L.; Baig, M.M.; Ayoub, E.M. Properties of extracellular neuraminidase produced by group A Streptococcus (1979), Infect. Immun., 24, 780-786.
[Ray 1977] Ray, P.K. Bacterial neuraminidase and altered immunological behavior of treated mammalian cells (1977), Adv. Appl. Microbiol., 21, 227-267.
[Preti 1974] Preti, A.; Lombardo, A.; Cestaro, B.; Zambotti, S.; Tettamanti, G. Studies on brain membrane-bound neuraminidase (1974), Biochim. Biophys. Acta, 350, 406-414.
[Gatt 1969] Gatt, S.; Leibovitz, Z. Neuraminidase from calf brain (1969), Methods Enzymol., 14, 149-152.
[De Martinez 1973] De Martinez, N.R.; Olavarria, J.M. Metabolism of sialic acids in toad oviduct (1973), Biochim. Biophys. Acta, 320, 301-310.
[Hata 1998] Hata, K.; Wada, T.; Hasegawa, A.; Kiso, M.; Miyagi, T. Purification and characterization of a membrane-associated ganglioside sialidase from bovine brain (1998), J. Biochem., 123, 899-905.
[Tanaka 1992] Tanaka, H.; Ito, F.; Iwasaki, T. Purification and characterization of sialidase from Bacteroides fragilis SBT3182 (1992), Biochem. Biophys. Res. Commun., 189, 524-529.
[Heuermann 1991] Heuermann, D.; Roggentin, P.; Kleineidam, R.G.; Schauer, R. Purification and characterization of a sialidase from Clostridium chauvoei NC08596 (1991), Glycoconj. J., 8, 95-101.
[Katinger 2004a] Katinger, D.; Romanova, J.; Ferko, B.; Fekete, H.; Egorov, A. Effect of a single mutation in neuraminidase on the properties of Influenza B virus isolates (2004), Arch. Virol., 149, 173-181.
[Inoue 2001] Inoue, S.; Lin, S.L.; Inoue, Y.; Groves, D.R.; Thomson, R.J.; von Itzstein, M.; Pavlova, N.V.; Li, S.C.; Li, Y.T. A unique sialidase that cleaves the Neu5Gcalpha2->5-OglycolylNeu5Gc linkage: comparison of its specificity with that of three microbial sialidases toward four sialic acid dimers (2001), Biochem. Biophys. Res. Commun., 280, 104-109.
[Wang 2004] Wang, P.; Zhang, J.; Bian, H.; Wu, P.; Kuvelkar, R.; Kung, T.T.; Crawley, Y.; Egan, R.W.; Billah, M.M. Induction of lysosomal and plasma membrane-bound sialidases in human T-cells via T-cell receptor (2004), Biochem. J., 380, 425-433.
[Iriyama 2000] Iriyama, N.; Takeuchi, N.; Shiraishi, T.; Izumi, K.; Sawada, M.T.; Takahashi, N.; Furuhata, K.; Ogura, H.; Uda, Y. Enzymatic properties of sialidase from the ovary of the starfish, Asterina pectinifera (2000), Comp. Biochem. Physiol. B, 126, 561-569.
[Abrashev 2000] Abrashev, I.; Dulguerova, G. Neuraminidases (sialidases) from bacterial origin (2000), Exp. Pathol. Parasitol., 4, 35-40.
[de Barros 2003] de Barros, J.F., Jr.; Sales Alviano, D.; da Silva, M.H.; Dutra Wigg, M.; Sales Alviano, C.; Schauer, R.; dos Santos Silva Couceiro, J.N. Characterization of sialidase from an influenza A (H3N2) virus strain: kinetic parameters and substrate specificity (2003), Intervirology, 46, 199-206.
[Chou 2000] Chou, D.T.H.; Watson, J.N.; Scholte, A.A.; Borgford, T.J.; Bennet, A.J. Effect of neutral pyridine leaving groups on the mechanisms of influenza type A viral sialidase-catalyzed and spontaneous hydrolysis reactions of alpha-D-N-acetylneuraminides (2000), J. Am. Chem. Soc., 122, 8357-8364.
[Mizan 2000] Mizan, S.; Henk, A.; Stallings, A.; Maier, M.; Lee, M.D. Cloning and characterization of sialidases with 2-6' and 2-3' sialyl lactose specificity from Pasteurella multocida (2000), J. Bacteriol., 182, 6874-6883.
[Johansson 2003] Johansson, B.E.; Brett, I.C. Variation in the divalent cation requirements of influenza A virus N2 neuraminidases (2003), J. Biochem., 134, 345-352.
[Lukong 2001] Lukong, K.E.; Seyrantepe, V.; Landry, K.; Trudel, S.; Ahmad, A.; Gahl, W.A.; Lefrancois, S.; Morales, C.R.; Pshezhetsky, A.V. Intracellular distribution of lysosomal sialidase is controlled by the internalization signal in its cytoplasmic tail (2001), J. Biol. Chem., 276, 46172-46181.
[Ferreira 2004] Ferreira, L.; Munoz-Barroso, I.; Marcos, F.; Shnyrov, V.L.; Villar, E. Sialidase, receptor-binding and fusion-promotion activities of Newcastle disease virus haemagglutinin-neuraminidase glycoprotein: a mutational and kinetic study (2004), J. Gen. Virol., 85, 1981-1988.
[Wang 2001] Wang, Z.M.; Tong, L.L.; Grant, D.; Cihlar, T. Expression and characterization of soluble human parainfluenza virus type 1 hemagglutinin-neuraminidase glycoprotein (2001), J. Virol. Methods, 98, 53-61.
[Amaya 2004] Amaya, M.F.; Watts, A.G.; Damager, I.; Wehenkel, A.; Nguyen, T.; Buschiazzo, A.; Paris, G.; Frasch, A.C.; Withers, S.G.; Alzari, P.M. Structural insights into the catalytic mechanism of Trypanosoma cruzi trans-sialidase (2004), Structure, 12, 775-784.
[Nok 2003b] Nok, A.J.; Nzelibe, H.C.; Yako, S.K. Trypanosoma evansi sialidase: surface localization, properties and hydrolysis of ghost red blood cells and brain cells-implications in trypanosomiasis (2003), Z. Naturforsch. C, 58, 594-601.
[Katinger 2004b] Katinger, D.; Mochalova, L.; Chinarev, A.; Bovin, N.; Romanova, J. Specificity of neuraminidase activity from influenza viruses isolated in different hosts tested with novel substrates (2004), Arch. Virol., 149, 2131-2140.
[Buratai 2006] Buratai, L.B.; Nok, A.J.; Ibrahim, S.; Umar, I.A.; Esievo, K.A. Characterization of sialidase from bloodstream forms of Trypanosoma vivax (2006), Cell Biochem. Funct., 24, 71-77.
[Abrashev 2005] Abrashev, I.; Dulguerova, G.; Dolashka-Angelova, P.; Voelter, W. Purification and characterization of a novel sialidase from a strain of Arthrobacter nicotianae (2005), J. Biochem., 137, 365-371.
[Watson 2006] Watson, J.N.; Indurugalla, D.; Cheng, L.L.; Narine, A.A.; Bennet, A.J. The hydrolase and transferase activity of an inverting mutant sialidase using non-natural beta-sialoside substrates (2006), Biochemistry, 45, 13264-13275.
[Useh 2006] Useh, N.M.; Ajanusi, J.O.; Esievo, K.A.; Nok, A.J. Characterization of a sialidase (neuraminidase) isolated from Clostridium chauvoei (Jakari strain) (2006), Cell Biochem. Funct., 24, 347-352.
[Burnaugh 2008] Burnaugh, A.M.; Frantz, L.J.; King, S.J. Growth of Streptococcus pneumoniae on human glycoconjugates is dependent upon the sequential activity of bacterial exoglycosidases (2008), J. Bacteriol., 190, 221-230.
[Zhu 2008] Zhu, X.; Xu, X.; Wilson, I.A. Structure determination of the 1918 H1N1 neuraminidase from a crystal with lattice-translocation defects (2008), Acta Crystallogr. Sect. D, D64, 843-850.
[Xu 2008] Xu, G.; Li, X.; Andrew, P.W.; Taylor, G.L. Structure of the catalytic domain of Streptococcus pneumoniae sialidase NanA (2008), Acta Crystallogr. Sect. F, 64, 772-775.
[Wu 2009] Wu, Z.L.; Ethen, C.; Hickey, G.E.; Jiang, W. Active 1918 pandemic flu viral neuraminidase has distinct N-glycan profile and is resistant to trypsin digestion (2009), Biochem. Biophys. Res. Commun., 379, 749-753.
[Zhang 2008] Zhang, J.; Wang, Q.; Fang, H.; Xu, W.; Liu, A.; Du, G. Design, synthesis, inhibitory activity, and SAR studies of hydrophobic p-aminosalicylic acid derivatives as neuraminidase inhibitors (2008), Bioorg. Med. Chem., 16, 3839-3847.
[Liu 2008] Liu, A.L.; Wang, H.D.; Lee, S.M.; Wang, Y.T.; Du, G.H. Structure-activity relationship of flavonoids as influenza virus neuraminidase inhibitors and their in vitro anti-viral activities (2008), Bioorg. Med. Chem., 16, 7141-7147.
[Ryu 2009] Ryu, Y.B.; Curtis-Long, M.J.; Lee, J.W.; Kim, J.H.; Kim, J.Y.; Kang, K.Y.; Lee, W.S.; Park, K.H. Characteristic of neuraminidase inhibitory xanthones from Cudrania tricuspidata (2009), Bioorg. Med. Chem., 17, 2744-2750.
[Mitrasinovic 2009] Mitrasinovic, P.M. On the structure-based design of novel inhibitors of H5N1 influenza A virus neuraminidase (NA) (2009), Biophys. Chem., 140, 35-38.
[Shiozaki 2009] Shiozaki, K.; Yamaguchi, K.; Sato, I.; Miyagi, T. Plasma membrane-associated sialidase (NEU3) promotes formation of colonic aberrant crypt foci in azoxymethane-treated transgenic mice (2009), Cancer Sci., 100, 588-594.
[Piagnerelli 2009] Piagnerelli, M.; Boudjeltia, K.Z.; Rapotec, A.; Richard, T.; Brohee, D.; Babar, S.; Bouckaert, V.; Simon, A.C.; Toko, J.P.; Walravens, T.; Vincent, J.L.; Vanhaeverbeek, M. Neuraminidase alters red blood cells in sepsis (2009), Crit. Care Med., 37, 1244-1250.
[Yogalingam 2008] Yogalingam, G.; Bonten, E.J.; van de Vlekkert, D.; Hu, H.; Moshiach, S.; Connell, S.A.; dAzzo, A. Neuraminidase 1 is a negative regulator of lysosomal exocytosis (2008), Dev. Cell, 15, 74-86.
[Newstead 2008] Newstead, S.L.; Potter, J.A.; Wilson, J.C.; Xu, G.; Chien, C.H.; Watts, A.G.; Withers, S.G.; Taylor, G.L. The structure of Clostridium perfringens NanI sialidase and its catalytic intermediates (2008), J. Biol. Chem., 283, 9080-9088.
[Connaris 2009] Connaris, H.; Crocker, P.R.; Taylor, G.L. Enhancing the receptor affinity of the sialic acid-binding domain of Vibrio cholerae sialidase through multivalency (2009), J. Biol. Chem., 284, 7339-7351.
[Garcia-Sosa 2008] Garcia-Sosa, A.T.; Sild, S.; Maran, U. Design of multi-binding-site inhibitors, ligand efficiency, and consensus screening of avian influenza H5N1 wild-type neuraminidase and of the oseltamivir-resistant H274Y variant (2008), J. Chem. Inf. Model., 48, 2074-2080.
[Abed 2009] Abed, Y.; Baz, M.; Boivin, G. A novel neuraminidase deletion mutation conferring resistance to oseltamivir in clinical influenza A/H3N2 virus (2009), J. Infect. Dis., 199, 180-183.
[Cheng 2008] Cheng, L.S.; Amaro, R.E.; Xu, D.; Li, W.W.; Arzberger, P.W.; McCammon, J.A. Ensemble-based virtual screening reveals potential novel antiviral compounds for avian influenza neuraminidase (2008), J. Med. Chem., 51, 3878-3894.
[Yongkiettrakul 2009] Yongkiettrakul, S.; Boonyapakron, K.; Jongkaewwattana, A.; Wanitchang, A.; Leartsakulpanich, U.; Chitnumsub, P.; Eurwilaichitr, L.; Yuthavong, Y. Avian influenza A/H5N1 neuraminidase expressed in yeast with a functional head domain (2009), J. Virol. Methods, 156, 44-51.
[Alymova 2008] Alymova, I.V.; Taylor, G.; Mishin, V.P.; Watanabe, M.; Murti, K.G.; Boyd, K.; Chand, P.; Babu, Y.S.; Portner, A. Loss of the N-linked glycan at residue 173 of human parainfluenza virus type 1 hemagglutinin-neuraminidase exposes a second receptor-binding site (2008), J. Virol., 82, 8400-8410.
[Yano 2008] Yano, T.; Nobusawa, E.; Nagy, A.; Nakajima, S.; Nakajima, K. Effects of single-point amino acid substitutions on the structure and function neuraminidase proteins in influenza A virus (2008), Microbiol. Immunol., 52, 216-223.
[Collins 2008] Collins, P.J.; Haire, L.F.; Lin, Y.P.; Liu, J.; Russell, R.J.; Walker, P.A.; Skehel, J.J.; Martin, S.R.; Hay, A.J.; Gamblin, S.J. Crystal structures of oseltamivir-resistant influenza virus neuraminidase mutants (2008), Nature, 453, 1258-1261.
[Frank 2008] Frank, J.E.; Thompson, V.P.; Brown, M.P.; Sandy, J.D. Removal of O-linked and N-linked oligosaccharides is required for optimum detection of NITEGE neoepitope on ADAMTS4-digested fetal aggrecans: implications for specific N-linked glycan-dependent aggrecanolysis at Glu373-Ala374 (2008), Osteoarthritis Cartilage, 17, 777-781.
[Malaisree 2008] Malaisree, M.; Rungrotmongkol, T.; Decha, P.; Intharathep, P.; Aruksakunwong, O.; Hannongbua, S. Understanding of known drug-target interactions in the catalytic pocket of neuraminidase subtype N1 (2008), Proteins, 71, 1908-1918.
[Pavlova 2009] Pavlova, S.P.; Veits, J.; Keil, G.M.; Mettenleiter, T.C.; Fuchs, W. Protection of chickens against H5N1 highly pathogenic avian influenza virus infection by live vaccination with infectious laryngotracheitis virus recombinants expressing H5 hemagglutinin and N1 neuraminidase (2009), Vaccine, 27, 773-785.
[DUrsi 2009] DUrsi, P.; Chiappori, F.; Merelli, I.; Cozzi, P.; Rovida, E.; Milanesi, L. Virtual screening pipeline and ligand modelling for H5N1 neuraminidase (2009), Biochem. Biophys. Res. Commun., 383, 445-449.
[Mercader 2010] Mercader, A.G.; Pomilio, A.B. QSAR study of flavonoids and biflavonoids as influenza H1N1 virus neuraminidase inhibitors (2010), Eur. J. Med. Chem., 45, 1724-1730.
[Mochalova 2010] Mochalova, L.; Bright, R.; Xu, X.; Korchagina, E.; Chinarev, A.; Bovin, N.; Klimov, A. Shift in oligosaccharide specificities of hemagglutinin and neuraminidase of influenza B viruses resistant to neuraminidase inhibitors (2010), Glycoconj. J., 27, 321-327.
[Chiarezza 2009] Chiarezza, M.; Lyras, D.; Pidot, S.J.; Flores-Diaz, M.; Awad, M.M.; Kennedy, C.L.; Cordner, L.M.; Phumoonna, T.; Poon, R.; Hughes, M.L.; Emmins, J.J.; Alape-Giron, A.; Rood, J.I. The NanI and NanJ sialidases of Clostridium perfringens are not essential for virulence (2009), Infect. Immun., 77, 4421-4428.
[Sung 2010] Sung, J.C.; Van Wynsberghe, A.W.; Amaro, R.E.; Li, W.W.; McCammon, J.A. Role of secondary sialic acid binding sites in influenza N1 neuraminidase (2010), J. Am. Chem. Soc., 132, 2883-2885.
[Kim 2010] Kim, S.; Oh, D.B.; Kwon, O.; Kang, H.A. Identification and functional characterization of the NanH extracellular sialidase from Corynebacterium diphtheriae (2010), J. Biochem., 147, 523-533.
[Seyrantepe 2010] Seyrantepe, V.; Iannello, A.; Liang, F.; Kanshin, E.; Jayanth, P.; Samarani, S.; Szewczuk, M.R.; Ahmad, A.; Pshezhetsky, A.V. Regulation of phagocytosis in macrophages by neuraminidase 1 (2010), J. Biol. Chem., 285, 206-215.
[Baz 2010] Baz, M.; Abed, Y.; Simon, P.; Hamelin, M.E.; Boivin, G. Effect of the neuraminidase mutation H274Y conferring resistance to oseltamivir on the replicative capacity and virulence of old and recent human influenza A(H1N1) viruses (2010), J. Infect. Dis., 201, 740-745.
[Hurt 2009] Hurt, A.C.; Holien, J.K.; Parker, M.; Kelso, A.; Barr, I.G. Zanamivir-resistant influenza viruses with a novel neuraminidase mutation (2009), J. Virol., 83, 10366-10373.
[Gong 2009] Gong, K.; Li, L.; Wang, J.F.; Cheng, F.; Wei, D.Q.; Chou, K.C. Binding mechanism of H5N1 influenza virus neuraminidase with ligands and its implication for drug design (2009), Med. Chem., 5, 242-249.
[Cui 2010] Cui, Y.; Jiao, Z.; Gong, J.; Yu, Q.; Zheng, X.; Quan, J.; Luo, M.; Yang, Z. Development of new stereodiverse diaminocyclitols as inhibitors of influenza virus neuraminidase (2010), Org. Lett., 12, 4-7.
[Hu 2010] Hu, S.; Wang, T.; Liu, Y.; Meng, C.; Wang, X.; Wu, Y.; Liu, X. Identification of a variable epitope on the Newcastle disease virus hemagglutinin-neuraminidase protein (2010), Vet. Microbiol., 140, 92-97.
[Bull 2010] Bull, J.J.; Vimr, E.R.; Molineux, I.J. A tale of tails: Sialidase is key to success in a model of phage therapy against K1-capsulated Escherichia coli (2010), Virology, 398, 79-86.
[Jahangir 2010] Jahangir, A.; Ruenphet, S.; Shoham, D.; Okamura, M.; Nakamaura, M.; Takehara, K. Haemagglutinin and neuraminidase characterization of low pathogenic H5 and H7 avian influenza viruses isolated from Northern pintails (Anas acuta) in Japan, with special reference to genomic and biogeographical aspects (2010), Virus Genes, 40, 94-105.
[Sandbhor 2011] Sandbhor, M.S.; Soya, N.; Albohy, A.; Zheng, R.B.; Cartmell, J.; Bundle, D.R.; Klassen, J.S.; Cairo, C.W. Substrate recognition of the membrane-associated sialidase NEU3 requires a hydrophobic aglycone (2011), Biochemistry, 50, 6753-6762.
[Estevez 2011] Estevez, C.; King, D.J.; Luo, M.; Yu, Q. A single amino acid substitution in the haemagglutinin-neuraminidase protein of Newcastle disease virus results in increased fusion promotion and decreased neuraminidase activities without changes in virus pathotype (2011), J. Gen. Virol., 92, 544-551.
[Raab 2011] Raab, M.; Tvaroska, I. The binding properties of the H5N1 influenza virus neuraminidase as inferred from molecular modeling (2011), J. Mol. Model., 17, 1445-1456.
[Tsurudome 2011] Tsurudome, M.; Ito, M.; Nishio, M.; Nakahashi, M.; Kawano, M.; Komada, H.; Nosaka, T.; Ito, Y. Identification of domains on the fusion (F) protein trimer that influence the hemagglutinin-neuraminidase specificity of the of protein in mediating cell-cell fusion (2011), J. Virol., 85, 3153-3161.
[Yang 2011] Yang, Y.; Chang, S.; Gong, X.; Wu, J.; Liu, B. Expression, purification and characterization of low-glycosylation influenza neuraminidase in alpha-1,6-mannosyltransferase defective Pichia pastoris (2011), Mol. Biol. Rep., 39, 857-864.
[Li 2011a] Li, Y.; Cao, H.; Yu, H.; Chen, Y.; Lau, K.; Qu, J.; Thon, V.; Sugiarto, G.; Chen, X. Identifying selective inhibitors against the human cytosolic sialidase NEU2 by substrate specificity studies (2011), Mol. Biosyst., 7, 1060-1072.
[Li 2011b] Li, Y.; Cao, H.; Dao, N.; Luo, Z.; Yu, H.; Chen, Y.; Xing, Z.; Baumgarth, N.; Cardona, C.; Chen, X. High-throughput neuraminidase substrate specificity study of human and avian influenza A viruses (2011), Virology, 415, 12-19.
[Engibarov 2015] Engibarov, S.; Eneva, R.; Abrashev, I. Neuraminidase (sialidase) from Aeromonas sp. strain 40/02 - isolation and partial purification (2015), Ann. Microbiol., 65, 1515–1523.
[Sakarya 2014] Sakarya, S.; Gunay, N. Saccharomyces boulardii expresses neuraminidase activity selective for alpha2,3-linked sialic acid that decreases Helicobacter pylori adhesion to host cells (2014), APMIS, 122, 941-950.
[Li 2014] Li, J.; McClane, B.A. The sialidases of Clostridium perfringens type D strain CN3718 differ in their properties and sensitivities to inhibitors (2014), Appl. Environ. Microbiol., 80, 1701-1709.
[Yeung 2013] Yeung, J.H.; Telford, J.C.; Shidmoossavee, F.S.; Bennet, A.J.; Taylor, G.L.; Moore, M.M. Kinetic and structural evaluation of selected active site mutants of the Aspergillus fumigatus KDNase (sialidase) (2013), Biochemistry, 52, 9177-9186.
[Cheng 2014] Cheng, L.L.; Shidmoossavee, F.S.; Bennet, A.J. Neuraminidase substrate promiscuity permits a mutant Micromonospora viridifaciens enzyme to synthesize artificial carbohydrates (2014), Biochemistry, 53, 3982-3989.
[Park 2013] Park, K.H.; Kim, M.G.; Ahn, H.J.; Lee, D.H.; Kim, J.H.; Kim, Y.W.; Woo, E.J. Structural and biochemical characterization of the broad substrate specificity of Bacteroides thetaiotaomicron commensal sialidase (2013), Biochim. Biophys. Acta, 1834, 1510-1519.
[Kim 2014] Kim, J.H.; Ryu, Y.B.; Lee, W.S.; Kim, Y.H. Neuraminidase inhibitory activities of quaternary isoquinoline alkaloids from Corydalis turtschaninovii rhizome (2014), Bioorg. Med. Chem., 22, 6047-6052.
[Wu 2013] Wu, Y.; Bi, Y.; Vavricka, C.J.; Sun, X.; Zhang, Y.; Gao, F.; Zhao, M.; Xiao, H.; Qin, C.; He, J.; Liu, W.; Yan, J.; Qi, J.; Gao, G.F. Characterization of two distinct neuraminidases from avian-origin human-infecting H7N9 influenza viruses (2013), Cell Res., 23, 1347-1355.
[Naumov 2013] Naumov, P.; Yasuda, N.; Rabeh, W.M.; Bernstein, J. The elusive crystal structure of the neuraminidase inhibitor Tamiflu (oseltamivir phosphate): molecular details of action (2013), Chem. Commun. (Camb. ), 49, 1948-1950.
[Zeuner 2014] Zeuner, B.; Luo, J.; Nyffenegger, C.; Aumala, V.; Mikkelsen, J.D.; Meyer, A.S. Optimizing the biocatalytic productivity of an engineered sialidase from Trypanosoma rangeli for 3-sialyllactose production (2014), Enzyme Microb. Technol., 55, 85-93.
[Shiozaki 2014] Shiozaki, K.; Ryuzono, S.; Matsushita, N.; Ikeda, A.; Takeshita, K.; Chigwechokha, P.K.; Komatsu, M.; Miyagi, T. Molecular cloning and biochemical characterization of medaka (Oryzias latipes) lysosomal neu4 sialidase (2014), Fish Physiol. Biochem., 40, 1461-1472.
[Chigwechokha 2014] Chigwechokha, P.K.; Komatsu, M.; Itakura, T.; Shiozaki, K. Nile Tilapia Neu3 sialidases: molecular cloning, functional characterization and expression in Oreochromis niloticus (2014), Gene, 552, 155-164.
[Bigi 2013] Bigi, A.; Tringali, C.; Forcella, M.; Mozzi, A.; Venerando, B.; Monti, E.; Fusi, P. A proline-rich loop mediates specific functions of human sialidase NEU4 in SK-N-BE neuronal differentiation (2013), Glycobiology, 23, 1499-1509.
[von Grafenstein 2015] von Grafenstein, S.; Wallnoefer, H.G.; Kirchmair, J.; Fuchs, J.E.; Huber, R.G.; Schmidtke, M.; Sauerbrei, A.; Rollinger, J.M.; Liedl, K.R. Interface dynamics explain assembly dependency of influenza neuraminidase catalytic activity (2015), J. Biomol. Struct. Dyn., 33, 104-120.
[Fujisaki 2013] Fujisaki, S.; Imai, M.; Takashita, E.; Taniwaki, T.; Xu, H.; Kishida, N.; Yokoyama, M.; Sato, H.; Tashiro, M.; Odagiri, T. Mutations at the monomer-monomer interface away from the active site of influenza B virus neuraminidase reduces susceptibility to neuraminidase inhibitor drugs (2013), J. Infect. Chemother., 19, 891-895.
[Bueren-Calabuig 2014] Bueren-Calabuig, J.A.; Pierdominici-Sottile, G.; Roitberg, A.E. Unraveling the differences of the hydrolytic activity of Trypanosoma cruzi trans-sialidase and Trypanosoma rangeli sialidase: a quantum mechanics-molecular mechanics modeling study (2014), J. Phys. Chem. B, 118, 5807-5816.
[Halbherr 2015] Halbherr, S.J.; Ludersdorfer, T.H.; Ricklin, M.; Locher, S.; Berger Rentsch, M.; Summerfield, A.; Zimmer, G. Biological and protective properties of immune sera directed to influenza virus neuraminidase (2015), J. Virol., 89, 1550-1563.
[Baek 2015] Baek, Y.H.; Song, M.S.; Lee, E.Y.; Kim, Y.I.; Kim, E.H.; Park, S.J.; Park, K.J.; Kwon, H.I.; Pascua, P.N.; Lim, G.J.; Kim, S.; Yoon, S.W.; Kim, M.H.; Webby, R.J.; Choi, Y.K. Profiling and characterization of potentially multidrug-resistant influenza neuraminidase 1 (N1) strains against neuraminidase inhibitors (2015), J. Virol., 89, 287-299.
[Khedri 2012] Khedri, Z.; Li, Y.; Cao, H.; Qu, J.; Yu, H.; Muthana, M.M.; Chen, X. Synthesis of selective inhibitors against V. cholerae sialidase and human cytosolic sialidase NEU2 (2012), Org. Biomol. Chem., 10, 6112-6120.
[Nishikawa 2012] Nishikawa, T.; Shimizu, K.; Tanaka, T.; Kuroda, K.; Takayama, T.; Yamamoto, T.; Hanada, N.; Hamada, Y. Bacterial neuraminidase rescues influenza virus replication from inhibition by a neuraminidase inhibitor (2012), PLoS ONE, 7, e45371.
[Yang 2014] Yang, X.; Steukers, L.; Forier, K.; Xiong, R.; Braeckmans, K.; Van Reeth, K.; Nauwynck, H. A beneficiary role for neuraminidase in influenza virus penetration through the respiratory mucus (2014), PLoS ONE, 9, e110026.
[Gerlach 2012] Gerlach, T.; Kuehling, L.; Uhlendorff, J.; Laukemper, V.; Matrosovich, T.; Czudai-Matwich, V.; Schwalm, F.; Klenk, H.D.; Matrosovich, M. Characterization of the neuraminidase of the H1N1/09 pandemic influenza virus (2012), Vaccine, 30, 7348-7352.
[Sultana 2014] Sultana, I.; Yang, K.; Getie-Kebtie, M.; Couzens, L.; Markoff, L.; Alterman, M.; Eichelberger, M.C. Stability of neuraminidase in inactivated influenza vaccines (2014), Vaccine, 32, 2225-2230.
[Onsirisakul 2014] Onsirisakul, N.; Nakakita, S.; Boonarkart, C.; Kongchanagul, A.; Suptawiwat, O.; Puthavathana, P.; Chaichuen, K.; Kittiniyom, K.; Suzuki, Y.; Auewarakul, P. Substrate specificity of avian influenza H5N1 neuraminidase (2014), World J. Virol., 3, 30-36.
[Hunter 2018] Hunter, C.D.; Khanna, N.; Richards, M.R.; Rezaei Darestani, R.; Zou, C.; Klassen, J.S.; Cairo, C.W. Human neuraminidase isoenzymes show variable activities for 9-O-acetyl-sialoside substrates (2018), ACS Chem. Biol., 13, 922-932 .
[Gattu 2017] Gattu, S.; Crihfield, C.L.; Holland, L.A. Microscale measurements of Michaelis-Menten constants of neuraminidase with nanogel capillary electrophoresis for the determination of the sialic acid linkage (2017), Anal. Chem., 89, 929-936 .
[Tu 2018] Tu, V.; Abed, Y.; Fage, C.; Baz, M.; Boivin, G. Impact of R152K and R368K neuraminidase catalytic substitutions on in vitro properties and virulence of recombinant A(H1N1)pdm09 viruses (2018), Antiviral Res., 154, 110-115 .
[Lee 2017] Lee, Y.; Youn, H.S.; Lee, J.G.; An, J.Y.; Park, K.R.; Kang, J.Y.; Ryu, Y.B.; Jin, M.S.; Park, K.H.; Eom, S.H. Crystal structure of the catalytic domain of Clostridium perfringens neuraminidase in complex with a non-carbohydrate-based inhibitor, 2-(cyclohexylamino)ethanesulfonic acid (2017), Biochem. Biophys. Res. Commun., 486, 470-475 .
[Paolini 2017] Paolini, L.; Orizio, F.; Busatto, S.; Radeghieri, A.; Bresciani, R.; Bergese, P.; Monti, E. Exosomes secreted by hela cells shuttle on their surface the plasma membrane-associated sialidase NEU3 (2017), Biochemistry, 56, 6401-6408 .
[McCombs 2016] McCombs, J.E.; Kohler, J.J. Pneumococcal neuraminidase substrates identified through comparative proteomics enabled by chemoselective labeling (2016), Bioconjug. Chem., 27, 1013-1022 .
[Ashida 2018] Ashida, H.; Tanigawa, K.; Kiyohara, M.; Katoh, T.; Katayama, T.; Yamamoto, K. Bifunctional properties and characterization of a novel sialidase with esterase activity from Bifidobacterium bifidum (2018), Biosci. Biotechnol. Biochem., 82, 2030-2039 .
[Hata 2015] Hata, K.; Tochigi, T.; Sato, I.; Kawamura, S.; Shiozaki, K.; Wada, T.; Takahashi, K.; Moriya, S.; Yamaguchi, K.; Hosono, M.; Miyagi, T. Increased sialidase activity in serum of cancer patients Identification of sialidase and inhibitor activities in human serum (2015), Cancer Sci., 106, 383-389 .
[Huang 2015] Huang, K.; Wang, M.M.; Kulinich, A.; Yao, H.L.; Ma, H.Y.; Martinez, J.E.; Duan, X.C.; Chen, H.; Cai, Z.P.; Flitsch, S.L.; Liu, L.; Voglmeir, J. Biochemical characterisation of the neuraminidase pool of the human gut symbiont Akkermansia muciniphila (2015), Carbohydr. Res., 415, 60-65 .
[Minami 2018] Minami, A.; Ishii, A.; Shimba, S.; Kano, T.; Fujioka, E.; Sai, S.; Oshio, N.; Ishibashi, S.; Takahashi, T.; Kurebayashi, Y.; Kanazawa, H.; Yuki, N.; Otsubo, T.; Ikeda, K.; Suzuki, T. Down-regulation of glutamate release from hippocampal neurons by sialidase (2018), J. Biochem., 163, 273-280 .
[Du 2018] Du, W.; Dai, M.; Li, Z.; Boons, G.J.; Peeters, B.; van Kuppeveld, F.J.M.; de Vries, E.; de Haan, C.A.M. Substrate binding by the second sialic acid-binding site of influenza A virus N1 neuraminidase contributes to enzymatic activity (2018), J. Virol., 92, e01243-18.
[Lloren 2019] Lloren, K.K.S.; Kwon, J.J.; Choi, W.S.; Jeong, J.H.; Ahn, S.J.; Choi, Y.K.; Baek, Y.H.; Song, M.S. In vitro and in vivo characterization of novel neuraminidase substitutions in influenza A(H1N1)pdm09 virus identified using laninamivir-mediated in vitro selection (2019), J. Virol., 93, e01825-18.
[Prevato 2015] Prevato, M.; Ferlenghi, I.; Bonci, A.; Uematsu, Y.; Anselmi, G.; Giusti, F.; Bertholet, S.; Legay, F.; Telford, J.L.; Settembre, E.C.; Maione, D.; Cozzi, R. Expression and characterization of recombinant, tetrameric and enzymatically active influenza neuraminidase for the setup of an enzyme-linked lectin-based assay (2015), PLoS ONE, 10, e0135474 .
[Cuevas-Romero 2016] Cuevas-Romero, J.S.; Rivera-Benitez, J.F.; Hernandez-Baumgarten, E.; Hernandez-Jauregui, P.; Vega, M.; Blomstroem, A.L.; Berg, M.; Baule, C. Cloning, expression and characterization of potential immunogenic recombinant hemagglutinin-neuraminidase protein of Porcine rubulavirus (2016), Protein Expr. Purif., 128, 1-7 .
[Pokorna 2018] Pokorna, J.; Pachl, P.; Karlukova, E.; Hejdanek, J.; Rezacova, P.; Machara, A.; Hudlicky, J.; Konvalinka, J.; Kozisek, M. Kinetic, Thermodynamic, and structural analysis of drug resistance mutations in neuraminidase from the 2009 pandemic Influenza virus (2018), Viruses, 10, E339 .